Compound: Mecarbinzid
KEGG compound C18942

## Properties
  Formula: C13H16N4O3S
  Exact mass: 308.0943
  Mol weight: 308.3561

## Classification
  Pesticides > Obsolete pesticides > Fungicides > Others

## Cross-references
  CAS: 27386-64-7
  PubChem: 124489614
  ChEBI: 82083
